Pathway figure: Transcriptome Analysis of Medicinal Plant Salvia miltiorrhiza and Identification of Genes Related to Tanshinone Biosynthesis
Paper: Transcriptome Analysis of Medicinal Plant Salvia miltiorrhiza and Identification of Genes Related to Tanshinone Biosynthesis. Lei Yang, et al. PLoS One. 2013;8(11):e80464. PMC3834075, F1
Automatic matches of the figure's words to Homo sapiens gene names (unchecked): SERPINA3, GATA3, PMVK, CXCL9, PAFAH1B1

Caption: The solid arrows denote known steps and the dashed arrows denote hypothetical steps. Modified from Ma et al. and Gao et al. [,]. Enzymes of 2-C-methyl-D-erythritol 4- phosphate (MEP) pathway are follows: 1-deoxy-D-xylulose-5-phosphate synthase (DXS), 1-deoxy-D-xylulose-5-phosphate reductoisomerase (DXR), 2-C-methyl-D-erythritol 4-phosphate cytidylyltransferase (MCT), 4-diphosphocytidyl-2-Cmethyl-D-erythritol kinase (CMK), 2-C-methyl-D-erythritol 2,4-cyclodiphosphate synthase (MDS), 4-hydroxy-3-methylbut-2-enyl diphosphate synthase (HDS), 4-hydroxy-3-methylbut-2-enyl diphosphate reductase (HDR); and enzymes of mevalonate (MVA) pathway are acetyl-CoA acetyltransferase (AACT), 3-hydroxy-3-methylglutaryl-CoA synthase (HMGS), 3-hydroxy-3-methylglutaryl-CoA reductase (HMGR), mevalonate kinase (MVK), 5-phosphomevalonate kinase (PMK) and 5-diphosphomevalonate decarboxylase (PMD). Isopentenyl diphosphate isomerase (IPPI) catalyzes the isomerisation of dimethylallyl dihosphate (DMAPP) to isopentenyl diphosphate (IPP) whereas conversion of IPP to geranylgeranyl diphosphate (GGPP) is catalysed by geranylgeranyl diphosphate synthase (GGPPS). Hypothetical tanshinones biosynthetic pathway was deduced by the consideration of identified diterpenoid natural products from S. miltiorrhiza [,]. These steps involve series hydroxylation, dehydrogenation and reduction reactions catalysed by cytochrome P450s, dehydrogenases and reductases.
